# (Gal)2 (GalNAc)1 (GlcNAc)1
KEGG glycan G07612

Properties
  Mass: 748.7
  Composition: (Gal)2 (GalNAc)1 (GlcNAc)1

Cross-references
  CCSD
  :
  472
  473
  2516
  3054
  3954
  4087
  11973
  19911
  21779
  24037
  24578
  25078
  27378
  31130
  37464
  GlyTouCan:
  G64604UL
  JCGGDB:
  JCGG-STR013335

References
  Huang HH et al. Selective expression of different fucosylated epitopes on two distinct sets of Schistosoma mansoni cercarial O-glycans: identification of a novel core type and Lewis X structure. Glycobiology 11:395-406 (2001) PMID:11425800
